Minoxidil
Rattus norvegicus, Comparative Toxicogenomics Database, MeSH D008914

Minoxidil results in increased activity of protein:
- Ren (PMID 145319)

Minoxidil results in increased expression of protein:
- Ren (PMID 8238566)

Interactions in context:
- SULT1A1 protein results in increased sulfation of Minoxidil (PMID 11181495)

Effects on cell and tissue processes:
- 5-hydroxydecanoic acid inhibits the reaction [Minoxidil results in decreased apoptotic process], in Myocytes, Cardiac, Cells, Cultured (PMID 15167272)
- Minoxidil results in decreased apoptotic process, in Myocytes, Cardiac, Cells, Cultured (PMID 15167272)
- Cimetidine inhibits the reaction [Minoxidil results in decreased regulation of blood pressure], in Blood Vessels (PMID 2862255)
- Minoxidil results in decreased regulation of blood pressure, in Blood Vessels (PMID 2862255, 2931282, 6085384)
- Minoxidil results in decreased regulation of blood pressure, in Cardiovascular System (PMID 19445972)
- Minoxidil results in increased regulation of heart rate, in Heart (PMID 2931282)
- Minoxidil results in decreased renal sodium excretion, in Urine (PMID 2441191, 2931282)
- Minoxidil results in increased vasodilation, in Lung, Blood Vessels (PMID 8831501)
